Automatic matches of the figure's words to Homo sapiens gene names (unchecked): STAT5B, AKT3, STAT5A, KIT, AKT2, AKT1, MAPK3, MAPK1

Caption: Model of oncogenic Kit signaling on intracellular compartments in GISTs and mast cell tumors. (Left, GISTs) Newly synthesized Kit(mut) traffics normally from the ER to the Golgi, then undergoes complex glycosylation as normal. After reacting the Golgi, Kit(mut) can activate the PI3K–Akt pathway, STAT5 and Erk. SFKs on the Golgi are needed for oncogenic Kit signaling. Activation of Kit in the wrong subcellular compartment, then prevents its export from Golgi to the PM. These mechanisms are common between imatinib-sensitive and imatinib-resistant Kit cases. (Right, mast cell tumors) Soon after synthesis, immature Kit is localized on the ER and activates STAT5. It then traffics to the PM along the secretory pathway. After Kit(mut) reaches the PM, it immediately moves to endolysosomes through endocytosis in a kinase activity-dependent manner. Kit–PI3K activates Akt specifically on endolysosomes.
Paper: Oncogenic signaling by Kit tyrosine kinase occurs selectively on the Golgi apparatus in gastrointestinal stromal tumors. Y Obata, et al. Oncogene. 2017 Jun 29;36(26):3661-3672. PMC5500841, Figure 7
Pathway figure: Model of oncogenic Kit signaling on intracellular compartments in GISTs and mast cell tumors
